Corticosterone
Macaca fascicularis, Comparative Toxicogenomics Database, MeSH D003345

Effects on cell and tissue processes:
- [Ketoconazole affects steroid biosynthetic process] which results in increased abundance of Corticosterone, in Blood (PMID 31474739)
- [Metyrapone affects steroid biosynthetic process] which results in decreased abundance of Corticosterone, in Blood (PMID 31474739)
